Relations of Homo sapiens RNLS in Comparative Toxicogenomics Database, through Pathway Commons
This database curates links between chemicals and genes. Its gene-to-gene pairs are inferred by rule, often only because both genes are linked to the same chemical, so the cited papers may not show a direct effect.

RNLS has its expression controlled by INS [PMID 28628672]; NOG [PMID 27188386].
RNLS is affected by 3-isobutyl-1-methyl-7H-xanthine [PMID 28628672]; 4,4'-sulfonyldiphenol [PMID 28628672]; Arsenic Trioxide [PMID 26705709]; O-methyleugenol [PMID 32234424]; aristolochic acid A [PMID 33212167]; arsenite(3-) [PMID 23974009]; benzo[a]pyrene [PMID 19770486, 20064835, 27901495, 32234424]; bis(2-chloroethyl) sulfide [PMID 25102026]; bisphenol A [PMID 31601247]; cadmium atom [PMID 24376830, 35301059]; calcitriol [PMID 21592394]; cisplatin [PMID 27392435]; dexamethasone [PMID 28628672]; dorsomorphin [PMID 27188386]; fulvestrant [PMID 31601247]; indometacin [PMID 28628672]; nickel sulfate [PMID 22714537]; sunitinib [PMID 31533062]; testosterone [PMID 21592394, 33359661]; valproic acid [PMID 23179753, 25979313, 26272509, 27188386, 28001369, 29154799].